MNXR154390: R 3 Hydroxyacid Acyl CoA Synthetase C160

Reaction: 3 Hydroxyhexadecanoic acid + ATP + CoA = 3 Hydroxyhexadecanoyl CoA + diphosphate + AMP
Not balanced or not checked.
Compounds:
- 3 Hydroxyhexadecanoic acid (MNXM1092443; biggM:R_3hhdca)
- ATP (MNXM3; chebi:30616), C10H12N5O13P3, charge -4, SMILES NC1=NC=NC2=C1N=CN2[C@@H]1O[C@H](COP(=O)([O-])OP(=O)([O-])OP(=O)([O-])[O-])[C@@H](O)[C@H]1O
- CoA (MNXM727276; chebi:57287), C21H32N7O16P3S, charge -4, SMILES CC(C)(COP(=O)([O-])OP(=O)([O-])OC[C@H]1O[C@@H](N2C=NC3=C2N=CN=C3N)[C@H](O)[C@@H]1OP(=O)([O-])[O-])[C@@H](O)C(=O)NCCC(=O)NCCS
- 3 Hydroxyhexadecanoyl CoA (MNXM1092444; biggM:R_3hhdcoa)
- diphosphate (MNXM11; chebi:33019), HO7P2, charge -3, SMILES [H]OP(=O)([O-])OP(=O)([O-])[O-]
- AMP (MNXM728294; chebi:456215), C10H12N5O7P, charge -2, SMILES NC1=NC=NC2=C1N=CN2[C@@H]1O[C@H](COP(=O)([O-])[O-])[C@@H](O)[C@H]1O

The same reaction in each source database:
- BiGG ACSPHAC160 (R 3 Hydroxyacid Acyl CoA Synthetase C160): AMP C10H12N5O7P + Diphosphate + 3 Hydroxyhexadecanoyl CoA = ATP C10H12N5O13P3 + Coenzyme A + 3 Hydroxyhexadecanoic acid
